Type: synthetic organic, approved drug

Targets:
1. Androgen receptor [AR] (antagonist; pIC50 6.0; human; PMID 20218717)
2. Androgen receptor [AR] (antagonist, selective; pKi 7.7; human; PMID 16420057)

Ligand: bicalutamide